Possible Homo sapiens genes, matched automatically to the figure's text: ADAM10, DTX1, IFNG, EOMES, KLRG1, IL17RB, RORC, TLE4, IL23R, HES1, TCF7, GATA3

Caption: The direct Notch signaling effects on ILC biology. The Notch signaling pathway is activated by the binding to ligand presented by a neighboring cell. Here, interactions of ILC subsets with Delta (Dll) or Jagged (jag) expressing cells such as stromal fibroblastic, epithelial or dendritic cells are considered. The molecular steps involved in the Notch signaling activation are divided into the stage of Notch target gene repression and activation. In the absence of signaling, the DNA-binding protein RBP-JK recruits corepressor complexes and histone deacetylases to repress transcription of Notch target genes. Alternatively, in case of Notch ligand binding, the ADAM10 catalyzes a specific S2 cleavage step at the Notch receptor. An S3 further cleavage performed by a γ-secretase releases the intracellular domain of Notch (NICD) that migrates to the nucleus. Then, NICD interacts with RBP-JK and coactivators like Mastermind (MAML-1) and other transcription factors are recruited to form a complex resulting in the transcriptional activation of Notch target genes. On the opposite cells, the Notch ligands are eliminated from the membrane by the endocytosis of the receptors. Globally, endocytosis and membrane trafficking regulate Notch ligand and receptor availability at the cell surface. Dtx1 is a Notch target gene found as commonly activated into all ILC subsets. For each ILC subset (ILC1, ILC2, ILC3 and LTi/LTi-like), a number of target genes and effects have been proposed and the list here present those that have been experimentally shown to be Notch dependent or independent. The effects that might be related to the Notch pathway activation but not yet validated are indicated in italics. The figure was created using BioRender.com.
Paper: The Notch signaling pathway involvement in innate lymphoid cell biology. Rachel Golub. Biomed J. 2021 Apr;44(2):133-143. PMC8178581, F2
Pathway figure: Notch signaling pathway involvement in innate lymphoid cell biology
